FO promotes bone formation and growth by activating the IGF-1/IGF-1R signaling pathway
Fermented Oyster Extract Promotes Insulin-Like Growth Factor-1-Mediated Osteogenesis and Growth Rate. Ilandarage Menu Neelaka Molagoda, et al. Mar Drugs. 2020 Sep;18(9):472. PMC7551862, F7

FO promotes bone formation and growth by activating the IGF-1/IGF-1R signaling pathway. FO upregulates growth-promoting genes such as insulin-like growth factor 1 (IGF-1), thereby promoting the release of IGF in osteoblast cells. The secreted IGF-1 binds to its specific receptor, IGF-1R, in an autocrine or paracrine manner and subsequently triggers the downstream signaling pathway. Once the IGF-1/IGF-1R complex is formed, it initiates the GSK-3β phosphorylation at Ser9. Phosphorylated GSK-3β subsequently releases RUNX2, which in turn promotes bone formation and growth. FO, fermented oyster (C. gigas) extract; IGF-1R, insulin-like growth factor-1 receptor; GSK-3β, glycogen synthase kinase-3β; RUNX2, runt-related transcription factor 2.

Candidate Homo sapiens genes, from OCR of the figure and alias matching: IGF1, IGF1R, GSK3B, RUNX2
